nebularine
organism not stated, Comparative Toxicogenomics Database, MeSH C005248

Nebularine analog results in decreased activity of protein:
- ADA (PMID 21138280)

Nebularine results in decreased activity of protein:
- ADA (PMID 21138280)
